vvl (ventral veins lacking)
Drosophila melanogaster, DroID transcription factor to gene interactions

Targets from REDfly-18-JAN-11 (4):
- Sox15 (Sox box protein 15)
- vg (vestigial)
- vvl (ventral veins lacking)
- FBgn0005592
